Protein: Etv1 (ets variant 1)
Species: Mus musculus
Database: PhosphoSitePlus regulatory sites
Protein type: DNA-binding; Oncoprotein; Transcription factor
UniProt: P41164

Modified sites with a known effect (6):
- S94 phosphorylation: KIKKEPHsPCSELGS | domain ETS_PEA3_N | function: activity, induced | process: transcription, induced; signaling pathway regulation | PMID 22586091
- T139 phosphorylation: MRPSNPPtPSSTPVS | domain ETS_PEA3_N | function: activity, induced | process: transcription, induced; signaling pathway regulation | PMID 22586091
- T143 phosphorylation: NPPTPSStPVSPLHH | domain ETS_PEA3_N | function: activity, induced | process: transcription, induced; signaling pathway regulation | PMID 22586091
- S146 phosphorylation: TPSSTPVsPLHHASP | domain ETS_PEA3_N | function: activity, induced | process: transcription, induced; signaling pathway regulation | PMID 22586091
- S191 phosphorylation: HRFRRQLsEPCNSFP | domain ETS_PEA3_N | function: activity, inhibited | process: transcription, altered | note: in Mv1Lu cells (mutation shows no effect in HeLa cells) | PMID 10982847
- S216 phosphorylation: PMYQRQMsEPNIPFP | domain ETS_PEA3_N | function: activity, inhibited | process: transcription, altered | note: in Mv1Lu cells (mutation shows no effect in HeLa cells) | PMID 10982847
